Pathway: coenzyme A biosynthesis
Organism: Cutibacterium acnes (strain DSM 16379 / KPA171202) (Propionibacterium acnes)

Class: Cofactor biosynthesis

Sub-pathway: CoA from (R)-pantothenate
Step 1 of 5: Pantothenate kinase, gene coaA (PPA1799), UniProt Q6A6T7, EC 2.7.1.33
  (R)-pantothenate + ATP = (R)-4'-phosphopantothenate + ADP + H(+) [RHEA:16373]
  Location: Cytoplasm
  Evidence for the pathway: by sequence model
Step 4 of 5: Phosphopantetheine adenylyltransferase, gene coaD (PPA1463), UniProt Q6A7Q4, EC 2.7.7.3
  (R)-4'-phosphopantetheine + ATP + H(+) = 3'-dephospho-CoA + diphosphate [RHEA:19801]
  Cofactors: Mg(2+)
  Location: Cytoplasm
  Evidence for the pathway: by sequence model
Step 5 of 5: Dephospho-CoA kinase, gene coaE (PPA0785), UniProt Q6A9M5, EC 2.7.1.24
  3'-dephospho-CoA + ATP = ADP + CoA + H(+) [RHEA:18245]
  Location: Cytoplasm
  Evidence for the pathway: by sequence model
